Ferreirin (cpd07308) in ModelSEED biochemistry

formula C16H14O6, charge 0, mass 302.0; SMILES COc1ccc(C2COc3cc(O)cc(O)c3C2=O)c(O)c1; InChIKey CBEPNYOFLRIAGR-UHFFFAOYSA-N

Synonyms: 2,3-Dihydro-5,7-dihydroxy-3-(2-hydroxy-4-methoxyphenyl)-4H-1-benzopyran-4-one

KEGG C10419

Formed in:
- NADPH + 2 H+ + Dehydroferreirin <=> NADP + Ferreirin (rxn04418, EC 1.3.1.45)
- O2- + (+)-Medicarpin => Ferreirin (rxn04421)